Fatty-Aldehydes (cpd27060) in ModelSEED biochemistry

formula CHOR, charge 0; SMILES *C=O

MetaCyc Fatty-Aldehydes

Formed in:
- H+ + 2R-HYDROPEROXY-FATTY-ACIDS <=> H2O + CO2 + Fatty-Aldehydes (rxn23890)
- O2 + Long-chain-alcohols <=> H2O2 + Fatty-Aldehydes (rxn23934)
- H2O + 1-Alkenylglycerophosphoethanolamines <=> Glycerophosphoethanolamine + Fatty-Aldehydes (rxn46101, EC 3.3.2.2)
- H2O + 1-Alkenylglycerophosphocholine <=> Glycerophosphocholine + Fatty-Aldehydes (rxn46875)
Consumed in:
- H2O + NAD + Fatty-Aldehydes <=> NADH + H+ + Fatty-Acids (rxn23892, EC 1.2.1.3)
- H+ + Fatty-Aldehydes + NADH-P-OR-NOP <=> NAD-P-OR-NOP + Primary-Alcohols (rxn28151, EC 1.1.1.2)